Reaction catalysed:
- tryprostatin A + reduced [NADPH--hemoprotein reductase] + O2 = fumitremorgin C + oxidized [NADPH--hemoprotein reductase] + 2 H2O + H(+)
Rhea reactions: tryprostatin A + reduced [NADPH--hemoprotein reductase] + O2 = fumitremorgin C + oxidized [NADPH--hemoprotein reductase] + 2 H2O + H(+) (RHEA:35963)
Cofactors recorded on its proteins: heme (3)
Pathways recorded on its proteins:
- Mycotoxin biosynthesis (3)

Swiss-Prot proteins (3 in 3 organisms):
- Aspergillus fischeri (strain ATCC 1020 / DSM 3700 / CBS 544.65 / FGSC A1164 / JCM 1740 / NRRL 181 / WB 181) (Neosartorya fischeri): ftmE (A1DA63)
- Aspergillus fumigatus (Neosartorya fumigata): ftmE (B9WZX4)
- Aspergillus fumigatus (strain ATCC MYA-4609 / CBS 101355 / FGSC A1100 / Af293) (Neosartorya fumigata): ftmE (Q4WAW8)

This is EC 1.14.19.71, fumitremorgin C synthase.
Class: Oxidoreductases (EC 1.-.-.-) > Acting on paired donors, with incorporation or reduction of molecular oxygen. The oxygen incorporated need not be derived from O2 (EC 1.14.-.-) > With oxidation of a pair of donors resulting in the reduction of molecular oxygen to two molecules of water (EC 1.14.19.-)
Comments:
- A cytochrome P450 (heme-thiolate) protein.
- The protein from the fungus Aspergillus fumigatus also has activity with tryprostatin B forming demethoxyfumitremorgin C.
- Involved in the biosynthetic pathways of several indole alkaloids such as fumitremorgins and verruculogen.
- Formerly EC 1.14.21.10.
